epi-isozizaene synthase
KEGG ortholog K10156
Symbol: eizS
EC: 4.2.3.37

[Reactions catalysed]
trans,trans-Farnesyl diphosphate <=> (+)-epi-Isozizaene + Diphosphate (R07830)

[Pathways]
Sesquiterpenoid and triterpenoid biosynthesis (map00909)
Biosynthesis of secondary metabolites (map01110)

[Functional classification]
Enzymes > 4. Lyases > 4.2  Carbon-oxygen lyases > 4.2.3  Acting on phosphates > 4.2.3.37  epi-isozizaene synthase

[Cross-references]
GO: 0052680

[References]
Lin X et al. Genome mining in Streptomyces coelicolor: molecular cloning and characterization of a new sesquiterpene synthase. J Am Chem Soc 128:6022-3 (2006) doi:10.1021/ja061292s
